A lipid-related gene of Caenorhabditis elegans (LIPID MAPS Proteome Database).

GO function: phosphatidyl-N-dimethylethanolamine N-methyltransferase activity (IDA); phosphatidyl-N-methylethanolamine N-methyltransferase activity (IDA)
GO process: methylation (IDA); phosphatidylcholine biosynthetic process (IDA)
Domains: Methyltransferase type 11; S-adenosyl-L-methionine-dependent methyltransferase

The entry described above is pmt-2, Protein PMT-2 (Caenorhabditis elegans).